4,5-dimethoxy-2-nitrobenzyl-8-bromo-cAMP
Homo sapiens, Comparative Toxicogenomics Database, MeSH C099977

4,5-dimethoxy-2-nitrobenzyl-8-bromo-cAMP affects the localization of protein:
- AHR (PMID 17329248)

Interactions in context:
- PDE2A protein inhibits the reaction [4,5-dimethoxy-2-nitrobenzyl-8-bromo-cAMP affects the localization of AHR protein] (PMID 17329248)
